# ADAM15
Type: protein
Organism: Homo sapiens
Identifier: Q13444
Protein name: Disintegrin and metalloproteinase domain-containing protein 15

Curated causal relations that act on it:
HCK (Tyrosine-protein kinase HCK) up-regulates ADAM15 by phosphorylation at Tyr715 (LVMLGASyWYRARLH), Tyr735 (LKGPTCQyRAAQSGP).
  Evidence (PMID 11741929; Homo sapiens): Hck, and to a lesser extent lck, phosphorylated the adam15. Deletion and point mutation analysis of the adam15 cytoplasmic domain confirmed the importance of the proline-rich motifs for grb2 and lck binding and indicated the regulatory nature of tyr(715) and tyr(735). These data demonstrate selective, phosphorylation-dependent interactions of adam15 with src family ptks and grb2, which highlight the potential for integration of adam functions and cellular signaling.

LCK (Tyrosine-protein kinase Lck) up-regulates ADAM15 by phosphorylation at Tyr715 (LVMLGASyWYRARLH), Tyr735 (LKGPTCQyRAAQSGP).
  Evidence (PMID 11741929; Homo sapiens, JURKAT cell): Hck, and to a lesser extent lck, phosphorylated the adam15. Deletion and point mutation analysis of the adam15 cytoplasmic domain confirmed the importance of the proline-rich motifs for grb2 and lck binding and indicated the regulatory nature of tyr(715) and tyr(735). These data demonstrate selective, phosphorylation-dependent interactions of adam15 with src family ptks and grb2, which highlight the potential for integration of adam functions and cellular signaling.

HCK (Tyrosine-protein kinase HCK) acts, with unknown effect, on ADAM15 by phosphorylation at Tyr715 (LVMLGASyWYRARLH).
  Evidence (PMID 11741929; Homo sapiens): Hck, and to a lesser extent lck, phosphorylated the adam15 cytoplasmic domain in vitro in immune complex kinase assays.